MNXR182742: TrnRxn_cpd26269

Reaction: beta-D-glucuronamide (MNXM55217) [side 1] = beta-D-glucuronamide (MNXM55217) [side 2]
Mass and charge balanced. Transport between compartments.
Compounds:
- beta-D-glucuronamide (MNXM55217; chebi:32323), C6H11NO6, charge 0, SMILES NC(=O)[C@H]1O[C@@H](O)[C@H](O)[C@@H](O)[C@@H]1O

The same reaction in each source database:
- ModelSEED rxn39134 (TrnRxn_cpd26269): 2,3,4,5-tetrahydroxy-6-oxo-hexanamide [inside] = 2,3,4,5-tetrahydroxy-6-oxo-hexanamide [outside]
